EC 2.4.2.6: nucleoside deoxyribosyltransferase (BRENDA) (part 3 of 5)
Reaction: 2-deoxy-D-ribosyl-base1 + base2 = 2-deoxy-D-ribosyl-base2 + base1
Variants in Limosilactobacillus fermentum: A15C (kcat is diminished as compared to wild-type) [Kaminski 2008a]; A15S (activity with 2'-deoxycytidine and adenine as substrates is closer to that of the wild-type enzyme than that of the A15T mutant, kcat is diminished as compared to wild-type) [Kaminski 2008a]; A15T (mutation allows conversion of the nucleoside 2'deoxyribosyltransferase activity to a nucleoside 2',3'-dideoxy- or 2',3'-didehydro,2',3'-dideoxyribosyltransferase activity, kcat is diminished as compared to wild-type) [Kaminski 2008a]; A15V (can not improve 2',3'-dideoxyribose transfer reaction, kcat is diminished as compared to wild-type) [Kaminski 2008a]; A15C (is not capable of improving 2',3'-dideoxyribose transfer reaction) [Kaminski 2008b]; A15S (Ser appears a good alternative for Thr, rate of 2',3'-dideoxyribosyl transfer from 2',3'-dideoxycytidine to adenine of the two mutants is almost identical) [Kaminski 2008b]; A15T (a single amino-acid substitution allows the conversion of the nucleoside 2'-deoxyribosyltransferase activity to a nucleoside 2',3'-dideoxy- or 2'3'-didehydro, 2',3'-dideoxyribosyltransferase activity. Specificity for the base is unchanged compared to the wild-type. The mutant displays an improved activity to the transfer of 2',3'-dideoxyribose, which is enhanced by 250fold (depending on the donors and acceptors) while the deoxyribosyl group transfer remains acceptable (30% of the wild-type)) [Kaminski 2008b]
Subunits in Limosilactobacillus fermentum: x * 18000, SDS-PAGE, x * 18280, calculated [Lin 2011]
Molecular weight in Limosilactobacillus fermentum: 18900 Da (native enzyme, mass spectrometry) [Kaminski 2008a]; 18930 Da (mutant, mass spectrometry) [Kaminski 2008a]; 18000 Da (x * 18000, SDS-PAGE, x * 18280, calculated) [Lin 2011]; 18280 Da (x * 18000, SDS-PAGE, x * 18280, calculated) [Lin 2011]
Cloning in Limosilactobacillus fermentum: expressed in Escherichia coli BL21(DE3)pLysS cells [Ye 2014]
Purification in Limosilactobacillus fermentum: ammonium sulfate precipitation and Sephacryl S-200 gel filtration [Ye 2014]
Names used in Limosilactobacillus fermentum: NTD [Kaminski 2008a, Kaminski 2008b]; nucleoside 2'-deoxyribosyltransferase [Kaminski 2008a, Kaminski 2008b, Ye 2014]; N-deoxyribosyltransferase II [Lin 2011]; NDT [Ye 2014]

Protein in Lactococcus lactis: subsp. lactis JCM5808 [Miyamoto 2007]; studied in [Fresco-Taboada 2013]
Natural substrates and products in Lactococcus lactis: preferably purine 2-deoxyribonucleoside synthesis compared to pyrimidine deoxyribonucleoside synthesis although both are catalysed [Miyamoto 2007]; purine base + 2-deoxy-D-ribosyl-base <=> purine deoxyribonucleoside + base (product: preferred over pyrimidine deoxyribonucleoside synthesis) [Miyamoto 2007]; pyrimidine base + 2-deoxy-D-ribosyl-base <=> pyrimidine deoxyribonucleoside + base [Miyamoto 2007]; 2-deoxy-D-ribosyl-base1 + base2 -> 2-deoxy-D-ribosyl-base2 + base1 [Fresco-Taboada 2013]
Substrates and products in Lactococcus lactis: adenine + deoxycytidine <=> deoxyadenosine + cytosine (64.0% conversion after 4 h at standard reaction conditions: 2 mM each substrate, 0.013 U NTD, pH 7.5, 25°C, 40 mM (NH4)2SO4, 0.5 mg/ml bovine serum albumin) [Miyamoto 2007]; adenine + deoxyguanosine <=> deoxyadenosine + guanine (46.6% conversion after 4 h at standard reaction conditions: 2 mM each substrate, 0.013 U NTD, pH 7.5, 25°C, 40 mM (NH4)2SO4, 0.5 mg/ml bovine serum albumin) [Miyamoto 2007]; adenine + deoxyinosine <=> deoxyadenosine + hypoxanthine (57.3% conversion after 4 h at standard reaction conditions: 2 mM each substrate, 0.013 U NTD, pH 7.5, 25°C, 40 mM (NH4)2SO4, 0.5 mg/ml bovine serum albumin) [Miyamoto 2007]; adenine + deoxyuridine <=> deoxyadenosine + uracil (75.4% conversion after 4 h at standard reaction conditions: 2 mM each substrate, 0.013 U NTD, pH 7.5, 25°C, 40 mM (NH4)2SO4, 0.5 mg/ml bovine serum albumin) [Miyamoto 2007]; adenine + thymidine <=> deoxyadenosine + thymine (74.6% conversion after 4 h at standard reaction conditions: 2 mM each substrate, 0.013 U NTD, pH 7.5, 25°C, 40 mM (NH4)2SO4, 0.5 mg/ml bovine serum albumin) [Miyamoto 2007]; cytosine + deoxyadenosine <=> deoxycytidine + adenine (27.7% conversion after 4 h at standard reaction conditions: 2 mM each substrate, 0.013 U NTD, pH 7.5, 25°C, 40 mM (NH4)2SO4, 0.5 mg/ml bovine serum albumin) [Miyamoto 2007]; cytosine + deoxyguanosine <=> deoxycytidine + guanine (25.7% conversion after 4 h at standard reaction conditions: 2 mM each substrate, 0.013 U NTD, pH 7.5, 25°C, 40 mM (NH4)2SO4, 0.5 mg/ml bovine serum albumin) [Miyamoto 2007]; cytosine + deoxyinosine <=> deoxycytidine + hypoxanthine (32.0% conversion after 4 h at standard reaction conditions: 2 mM each substrate, 0.013 U NTD, pH 7.5, 25°C, 40 mM (NH4)2SO4, 0.5 mg/ml bovine serum albumin) [Miyamoto 2007]; cytosine + deoxyuridine <=> deoxycytidine + uracil (62.9% conversion after 4 h at standard reaction conditions: 2 mM each substrate, 0.013 U NTD, pH 7.5, 25°C, 40 mM (NH4)2SO4, 0.5 mg/ml bovine serum albumin) [Miyamoto 2007]; cytosine + thymidine <=> deoxycytidine + thymine (53.5% conversion after 4 h at standard reaction conditions: 2 mM each substrate, 0.013 U NTD, pH 7.5, 25°C, 40 mM (NH4)2SO4, 0.5 mg/ml bovine serum albumin) [Miyamoto 2007]; cytosine + thymidine <=> deoxycytidine + thymine (standard reaction for cofactor analyses as well as activating compound and inhibitor studies, in presence of 40 mM ammonium sulfate and 0.5 mg/ml bovine serum albumin) [Miyamoto 2007]
Substrates and products in Lactococcus lactis: hypoxanthine + deoxyadenosine <=> deoxyinosine + adenine (38.0% conversion after 4 h at standard reaction conditions: 2 mM substrate, 0.013 U NTD, pH 7.5, 25°C, 40 mM (NH4)2SO4, 0.5 mg/ml bovine serum albumin) [Miyamoto 2007]; hypoxanthine + deoxycytidine <=> deoxyinosine + cytosine (51.9% conversion after 4 h at standard reaction conditions: 2 mM each substrate, 0.013 U NTD, pH 7.5, 25°C, 40 mM (NH4)2SO4, 0.5 mg/ml bovine serum albumin) [Miyamoto 2007]; hypoxanthine + deoxyguanosine <=> deoxyinosine + guanine (25.2% conversion after 4 h at standard reaction conditions: 2 mM substrate, 0.013 U NTD, pH 7.5, 25°C, 40 mM (NH4)2SO4, 0.5 mg/ml bovine serum albumin) [Miyamoto 2007]; hypoxanthine + deoxyuridine <=> deoxyinosine + uracil (65.6% conversion after 4 h at standard reaction conditions: 2 mM substrate, 0.013 U NTD, pH 7.5, 25°C, 40 mM (NH4)2SO4, 0.5 mg/ml bovine serum albumin) [Miyamoto 2007]; hypoxanthine + thymidine <=> deoxyinosine + thymine (76.8% conversion after 4 h at standard reaction conditions: 2 mM substrate, 0.013 U NTD, pH 7.5, 25°C, 40 mM (NH4)2SO4, 0.5 mg/ml bovine serum albumin) [Miyamoto 2007]; ribonucleoside, arabinosylnucleoside and 2,3-dideoxyribonucleoside are no substrates for base-exchange by YejD [Miyamoto 2007]; thymine + deoxyadenosine <=> thymidine + adenine (22.7% conversion after 4 h at standard reaction conditions: 2 mM each substrate, 0.013 U NTD, pH 7.5, 25°C, 40 mM (NH4)2SO4, 0.5 mg/ml bovine serum albumin) [Miyamoto 2007]; thymine + deoxycytidine <=> thymidine + cytosine (38.3% conversion after 4 h at standard reaction conditions: 2 mM each substrate, 0.013 U NTD, pH 7.5, 25°C, 40 mM (NH4)2SO4, 0.5 mg/ml bovine serum albumin) [Miyamoto 2007]; thymine + deoxyguanosine <=> thymidine + guanine (17.7% conversion after 4 h at standard reaction conditions: 2 mM each substrate, 0.013 U NTD, pH 7.5, 25°C, 40 mM (NH4)2SO4, 0.5 mg/ml bovine serum albumin) [Miyamoto 2007]; thymine + deoxyinosine <=> thymidine + hypoxanthine (19.5% conversion after 4 h at standard reaction conditions: 2 mM each substrate, 0.013 U NTD, pH 7.5, 25°C, 40 mM (NH4)2SO4, 0.5 mg/ml bovine serum albumin, equilibrium reached after 2 h) [Miyamoto 2007]; thymine + deoxyuridine <=> thymidine + uracil (53.7% conversion after 4 h at standard reaction conditions: 2 mM each substrate, 0.013 U NTD, pH 7.5, 25°C, 40 mM (NH4)2SO4, 0.5 mg/ml bovine serum albumin) [Miyamoto 2007]; uracil + deoxyadenosine <=> deoxyuridine + adenine (17.1% conversion after 4 h at standard reaction conditions: 2 mM each substrate, 0.013 U NTD, pH 7.5, 25°C, 40 mM (NH4)2SO4, 0.5 mg/ml bovine serum albumin) [Miyamoto 2007]
Substrates and products in Lactococcus lactis: uracil + deoxycytidine <=> deoxyuridine + cytosine (37.7% conversion after 4 h at standard reaction conditions: 2 mM each substrate, 0.013 U NTD, pH 7.5, 25°C, 40 mM (NH4)2SO4, 0.5 mg/ml bovine serum albumin) [Miyamoto 2007]; uracil + deoxyguanosine <=> deoxyuridine + guanine (16.1% conversion after 4 h at standard reaction conditions: 2 mM each substrate, 0.013 U NTD, pH 7.5, 25°C, 40 mM (NH4)2SO4, 0.5 mg/ml bovine serum albumin) [Miyamoto 2007]; uracil + deoxyinosine <=> deoxyuridine + hypoxanthine (23.8% conversion after 4 h at standard reaction conditions: 2 mM each substrate, 0.013 U NTD, pH 7.5, 25°C, 40 mM (NH4)2SO4, 0.5 mg/ml bovine serum albumin) [Miyamoto 2007]; uracil + thymidine <=> deoxyuridine + thymine (43.0% conversion after 4 h at standard reaction conditions: 2 mM each substrate, 0.013 U NTD, pH 7.5, 25°C, 40 mM (NH4)2SO4, 0.5 mg/ml bovine serum albumin) [Miyamoto 2007]; no activity with 3'-azido-3'-deoxythymidine or 3'-amino-3'-deoxythymidine with adenine as acceptor [Fresco-Taboada 2013]; the enzyme accepts purines or pyrimidines as donor substrates, showing preference for 2'-deoxycytidine > 2'-deoxyuridine > 2'-deoxyadenosine and thymidine > 2'-deoxyguanosine >>> 2'-deoxyinosine, and a similar preference for pyrimidines and purines [Fresco-Taboada 2013]
Metals and ions in Lactococcus lactis: K+ (enhances base exchange activity and thermostability, 1.66-fold activation by 1 mM KCl (reaches plateau at 20 mM)) [Miyamoto 2007]; enzymatic activity depends on monovalent cations as cofactors rather than catalysts [Miyamoto 2007]; K+ and NH4+ have no synergistic effects [Miyamoto 2007]; Li+ and Na+ do not activate [Miyamoto 2007]; NH4+ (enhances base exchange activity and thermostability, 1.43-fold activation by 1 mM (NH4)2SO4 (reaches plateau at 20 mM)) [Miyamoto 2007]; Rb+ (enhances base exchange activity, 1.51-fold activation by 1 mM RbCl) [Miyamoto 2007]
Activators (+) in Lactococcus lactis: K+ (K+-activated type II enzyme: binding of K+ is required to enhance activity through induced conformational change) [Miyamoto 2007]; does not require phosphate derivatives such as ATP, thiamine diphosphate, pyridoxal phosphate to complete 2-deoxyribose transfer [Miyamoto 2007]
Inhibitors (-) in Lactococcus lactis: Ca2+ (inhibits base exchange activity at 1 mM) [Miyamoto 2007]; CO2 (reduces base exchange activity by 87-99% at 1 mM) [Miyamoto 2007]; Cu2+ (reduces base exchange activity by 87-99% at 1 mM) [Miyamoto 2007]; Mg2+ (inhibits base exchange activity at 1mM) [Miyamoto 2007]; Mn2+ (reduces base exchange activity by 87-99% at 1 mM) [Miyamoto 2007]; Zn2+ (reduces base exchange activity by 87-99% at 1 mM) [Miyamoto 2007]
Specific activity in Lactococcus lactis: 0.9% in presence of 1 mM ZnCl2 [Miyamoto 2007]; 102% in presence of 1 mM NaCl [Miyamoto 2007]; 105% in presence of 1 mM CsCl [Miyamoto 2007]; 106% in presence of 1 mM NaSO4 [Miyamoto 2007]; 12.9% in presence of 1 mM CoCl2 [Miyamoto 2007]; 143% in presence of 1 mM NH4Cl [Miyamoto 2007]; 151% in presence of 1 mM RbCl [Miyamoto 2007]; 163% in presence of 1 mM (NH4)2SO4 [Miyamoto 2007]; 165% in presence of 1 mM K2SO4 [Miyamoto 2007]; 166% in presence of 1 mM (NH4)2SO4 and 1 mM KCl [Miyamoto 2007]; 166% in presence of 1 mM KCl [Miyamoto 2007]; 192% in presence of 10 mM KCl [Miyamoto 2007]; 194% in presence of 10 mM (NH4)2SO4 [Miyamoto 2007]; 3.2% in presence of 1 mM CuSO4 [Miyamoto 2007]; 51.8% in presence of 1 mM CaCl2 [Miyamoto 2007]; 66.3% in presence of 1 mM MgCl2 [Miyamoto 2007]; 66% in presence of 1 mM MgSO4 [Miyamoto 2007]; 68.3% in presence of 1 mM FeCl2 [Miyamoto 2007]; 97.7% in presence of 1 mM LiCl [Miyamoto 2007]; 6.67 µmol/min/mg (equals 100%, purified protein, in presence of 0.5 mg/ml bovine serum albumin, pH 7.5, 10 min, 25°C) [Miyamoto 2007]
Subunits in Lactococcus lactis: homotetramer (4 * 17250, elution as single peak from the preparative gel filtration column) [Miyamoto 2007]
Molecular weight in Lactococcus lactis: 17250 Da (4 * 17250, elution as single peak from the preparative gel filtration column) [Miyamoto 2007]; 18290 Da (theoretical molecular weight) [Miyamoto 2007]; 25500 Da (according to migration in SDS-12.5% polyacrylamide gel electrophoresis) [Miyamoto 2007]; 69000 Da (gel filtration chromatography) [Miyamoto 2007]
pH optimum in Lactococcus lactis: 7.5 (assay at) [Miyamoto 2007]
Temperature optimum in Lactococcus lactis: 30 °C (assay at, pH 7.5) [Miyamoto 2007]
Thermal stability in Lactococcus lactis: (NH4)2SO4 is more thermostabilizing than KCl [Miyamoto 2007]; 25 °C (pH 7.5, 20 min, 60% activity lost, in presence of 10 mM (NH4)2SO4 only 20% activity lost, in presence of 500 mM KCL only 6% activity lost) [Miyamoto 2007]; 30 °C (pH 7.5, 20 min, in presence of 500 mM (NH4)2SO4 fully active) [Miyamoto 2007]; 35 °C (and more, pH 7.5, 20 min, 75% activity lost) [Miyamoto 2007]
Cloning in Lactococcus lactis: in pET-22b(+) for expression in Escherichia coli BL21(DE3) [Miyamoto 2007]; in pGEM-T for cloning [Miyamoto 2007]
Purification in Lactococcus lactis: preclearing of bacterial lysate with 40% ammonium sulfate and subsequent precipitation of proteins with 90% ammonium sulfate, gel filtration of dissolved protein on Sephacryl S-200 column, combination of fractions with N-deoxyribosyltransferase activity, precipitation of proteins with 90% ammonium sulfate, dialysis of dissolved proteins and concentration by ultrafiltration, second gel filtration on Sephacryl S-200 column, combination of active fractions and concentration by ultrafiltration, recovery of 70.4% of activity, storage at -20°C in 50% glycerol [Miyamoto 2007]
Names used in Lactococcus lactis: N-deoxyribosyltransferase [Miyamoto 2007]; NTD [Miyamoto 2007]; nucleoside N-deoxyribosyltransferase [Miyamoto 2007]; trans-N-deoxyribosylase [Miyamoto 2007]; YejD [Miyamoto 2007]; NDT [Fresco-Taboada 2013]; nucleoside 2'-deoxyribosyltransferase [Fresco-Taboada 2013]

Protein in Limosilactobacillus reuteri: Lreu_0970 (A5VK58) [Fernandez-Lucas 2010, Fernandez-Lucas 2011, Fernandez-Lucas 2012]; studied in [Fernandez-Lucas 2013]; F8DQT0 [Rinaldi 2020]
Natural substrates and products in Limosilactobacillus reuteri: 2-deoxy-D-ribosyl-base1 + base2 -> 2-deoxy-D-ribosyl-base2 + base1 [Rinaldi 2020]
Substrates and products in Limosilactobacillus reuteri: 2'-deoxyadenosine + 5-chlorouracil -> 2'-deoxy-D-ribosyl-5-chlorouracil + adenine [Fernandez-Lucas 2010, Fernandez-Lucas 2011]; 2'-deoxyuridine + 2,6-diaminopurine -> 2,6-diaminopurine 2-deoxy-D-riboside + uracil [Fernandez-Lucas 2010, Fernandez-Lucas 2011]; 2'-deoxyuridine + 5-fluorocytosine -> 2'-deoxy-5-fluorocytidine + uracil [Fernandez-Lucas 2010, Fernandez-Lucas 2011]; 2'-deoxyuridine + 6-mercaptopurine -> 6-mercaptopurine 2-deoxy-D-ribose 5-phosphate + uracil [Fernandez-Lucas 2010, Fernandez-Lucas 2011]; 2'-deoxyuridine + benzimidazole -> benzimidazole 2-deoxy-D-ribose 5-phosphate + uracil [Fernandez-Lucas 2010, Fernandez-Lucas 2011]; 2'-deoxyuridine + cytosine -> 2'-deoxycytidine + uracil [Fernandez-Lucas 2010, Fernandez-Lucas 2011]; enzyme does not interchange bases between ribonucleosides, but is able to catalyze the transfer of 2'-deoxyribose between purine or pyrimidine and/or pyrimidine bases. The enzyme prefers pyrimidines to purines as substrates, dUrd being the best nucleoside donor, followed by dThd, dAdo, and dIno, whereas cytosine is the best base acceptor and hypoxanthine is the worst [Fernandez-Lucas 2010]; 2'-deoxyadenosine + cytosine -> 2'-deoxycytidine + adenine [Fernandez-Lucas 2011]; 2'-deoxyinosine + uracil -> 2'-deoxyuridine + hypoxanthine [Fernandez-Lucas 2011]; 2'-deoxyuridine + 5-azacytosine -> 5-aza-2'-deoxycytidine + uracil [Fernandez-Lucas 2011]; 2'-deoxyuridine + 5-ethyluracil -> 5-ethyl-2'-deoxyuridine + uracil [Fernandez-Lucas 2011]; 2'-deoxyuridine + 5-methylcytosine -> 5-methyl-2'-deoxycytidine + uracil [Fernandez-Lucas 2011]; 2'-deoxyuridine + adenine -> 2'-deoxyadenosine + uracil [Fernandez-Lucas 2011]; 2'-deoxyuridine + hypoxanthine -> 2'-deoxyinosine + uracil [Fernandez-Lucas 2011]; thymidine + adenine -> 2'-deoxyadenosine + thymine [Fernandez-Lucas 2011]; 2'-deoxyuridine + thymine -> uracil + thymidine [Fernandez-Lucas 2013]; 2'-deoxyuridine + adenine -> uracil + 2'-deoxyadenosine (immobilized recombinant enzyme, high activity) [Rinaldi 2020]; 5-fluorouracil + 2'-deoxyadenosine -> 5-fluoro-2'-deoxyuridine + adenine (immobilized recombinant enzyme) [Rinaldi 2020]; 5-fluorouracil + 2'-deoxyuridine -> 5-fluoro-2'-deoxyuridine + uracil (immobilized recombinant enzyme) [Rinaldi 2020]; 5-iodouracil + 2'-deoxyadenosine -> 5-iodo-2'-deoxyuridine + adenine (immobilized recombinant enzyme) [Rinaldi 2020]; 5-iodouracil + 2'-deoxyuridine -> 5-iodo-2'-deoxyuridine + uracil (immobilized recombinant enzyme) [Rinaldi 2020]
Substrates and products in Limosilactobacillus reuteri: hypoxanthine + 2',3'-dideoxyuridine -> 2',3'-dideoxyinosine + uracil [Rinaldi 2020]; arabinosyluracil is a poor substrate for the immobilized recombinant enzyme [Rinaldi 2020]
Activators (+) in Limosilactobacillus reuteri: no activation observed with NH4+, K+ or Rb+ [Fernandez-Lucas 2010]
Inhibitors (-) in Limosilactobacillus reuteri: NaCl (70% activity remains at 1 M NaCl) [Fernandez-Lucas 2010]
KM in Limosilactobacillus reuteri: 1.14 mM for 2'-deoxyuridine (pH 6.5, 40°C) [Fernandez-Lucas 2010]; 10.79 mM for cytosine (pH 6.5, 40°C) [Fernandez-Lucas 2010]
kcat in Limosilactobacillus reuteri: 483 s-1 for 2'-deoxyuridine (pH 6.5, 40°C) [Fernandez-Lucas 2010]; 2083 s-1 for cytosine (pH 6.5, 40°C) [Fernandez-Lucas 2010]
kcat/KM in Limosilactobacillus reuteri: 193 mM-1 s-1 for cytosine (pH 6.5, 40°C) [Fernandez-Lucas 2010]; 424 mM-1 s-1 for 2'-deoxyuridine (pH 6.5, 40°C) [Fernandez-Lucas 2010]
Variants in Limosilactobacillus reuteri: development of mono- and a bi-enzymatic analytical immobilized enzyme reactors (IMERs) for biosynthetic purposes, evaluation of performances in the in-flow synthesis of nucleoside analogues of pharmaceutical interest. Two biocatalytic routes based on nucleoside 2'-deoxyribosyltransferase from Lactobacillus reuteri (LrNDT) and on uridine phosphorylase from Clostridium perfrigens (CpUP)/purine nucleoside phosphorylase from Aeromonas hydrophila (AhPNP) are investigated in the synthesis of 2'-deoxy, 2',3'-dideoxy and arabinonucleoside derivatives. LrNDT-IMER catalyzes the synthesis of 5-fluoro-2'-deoxyuridine and 5-iodo-2'-deoxyuridine in 65-59% conversion yield, while CpUP/AhPNP-IMER provides the best results for the preparation of arabinosyladenine with 60% conversion yield. Enzyme LrNDT is immobilized on an epoxy silica monolithic resin by an in situ procedure (30% for LrNDT immobilization rate) [Rinaldi 2020]
Subunits in Limosilactobacillus reuteri: hexamer (6 * 18000, SDS-PAGE) [Fernandez-Lucas 2010]
Molecular weight in Limosilactobacillus reuteri: 18000 Da (6 * 18000, SDS-PAGE) [Fernandez-Lucas 2010]; 112700 Da (sedimentation equilibrium experiments) [Fernandez-Lucas 2010]
pH optimum in Limosilactobacillus reuteri: 5-7 (broad) [Fernandez-Lucas 2010]; 6.5 (assay at) [Fernandez-Lucas 2010]; 6.5 [Fernandez-Lucas 2011]; 6.5-7 (assay at) [Rinaldi 2020]
Temperature optimum in Limosilactobacillus reuteri: 35-45 °C [Fernandez-Lucas 2010]; 40 °C (assay at) [Fernandez-Lucas 2010]; 40 °C [Fernandez-Lucas 2011]; 37-40 °C (assay at) [Rinaldi 2020]
pH stability in Limosilactobacillus reuteri: 4-8 (enzyme is completely stable in this pH interval) [Fernandez-Lucas 2010]
Thermal stability in Limosilactobacillus reuteri: 50 °C (stable up to) [Fernandez-Lucas 2010]; 64 °C (melting temperature) [Fernandez-Lucas 2010]; 40 °C (the magnetic chitosan bead-immobilized enzyme suffers no loss of enzymatic activity when stored at 40°C for at least 144 h) [Fernandez-Lucas 2013]
Cloning in Limosilactobacillus reuteri: expression in Escherichia coli [Fernandez-Lucas 2010]; expressed in Escherichia coli CECT 7435 cells [Fernandez-Lucas 2013]; gene ndt, recombinant expression of His-tagged enzyme in Escherichia coli strain BL21(DE3) [Rinaldi 2020]
Purification in Limosilactobacillus reuteri: recombinant His-tagged enzyme from Escherichia coli strain BL21(DE3) by nickel affinity chromatography and tag cleavage through thrombin [Rinaldi 2020]
Application in Limosilactobacillus reuteri: synthesis (covalent attachment of recombinant Lactobacillus reuteri 2'-deoxyribosyltransferase to Sepabeads EC-EP303. The immobilized enzyme retains 50% of its maximal activity after 17.9 h at 60°C, and 96% activity is observed after storage at 40°C for 110 h. Immobilized enzyme can be recycled for 26 consecutive batch reactions in the synthesis of 2,6-diaminopurine-2'-deoxyriboside with negligible loss of catalytic activity and can be employed in the enzymatic synthesis of different natural and therapeutic nucleosides such as 5-ethyl-2'-deoxyuridine and 5-trifluorothymidine) [Fernandez-Lucas 2011]; synthesis immobilization of 2'-deoxyribosyltransferase from Lactobacillus reuteri on Sepabeads. Immobilized enzyme activity is enhanced 1.2–1.4fold at 20% of methanol, ethanol, 2-propanol, diethylene glycol, and acetone, and at 10% and 30% acetonitrile. Highest increased activity is also obtained in presence of 20% acetonitrile. Immobilized enzyme is successfully used in the synthesis of 2'-deoxyxanthosine and 2'-deoxyguanosine using 2'-deoxyuridine as sugar donor and the corresponding poor water-soluble base in the presence of 30% of methanol, ethanol, 2-propanol, ethylene glycol, acetonitrile, and DMSO, giving high nucleoside yields at 4 h [Fernandez-Lucas 2012]; synthesis (the enzyme can be used for in-flow synthesis of nucleoside analogues (2'-deoxy, 2',3'-dideoxy and arabinonucleoside derivatives) of pharmaceutical interest in mono- and a bi-enzymatic analytical immobilized enzyme reactors (IMERs), method, overview) [Rinaldi 2020]
Names used in Limosilactobacillus reuteri: 2'-deoxyribosyltransferase [Fernandez-Lucas 2010]; NDT [Fernandez-Lucas 2010, Fernandez-Lucas 2013, Rinaldi 2020]; NDT4 [Fernandez-Lucas 2011]; nucleoside 2'-deoxyribosyltransferase [Fernandez-Lucas 2013, Rinaldi 2020]; LrNDT [Rinaldi 2020]
Organic Solvent Stability in Limosilactobacillus reuteri: 2-propanol enzyme immobilized on Sepabeads shows 1.2-1.4fold enhanced activity at 20% of methanol, ethanol, 2-propanol, ethylene glycol, and acetone, and at 10% and 30% acetonitrile. Highest increase in activity is obtained in presence of 20% acetonitrile [Fernandez-Lucas 2012]; Acetone enzyme immobilized on Sepabeads shows 1.2-1.4fold enhanced activity at 20% of methanol, ethanol, 2-propanol, ethylene glycol, and acetone, and at 10% and 30% acetonitrile. Highest increase in activity is obtained in presence of 20% acetonitrile [Fernandez-Lucas 2012]; acetonitrile enzyme immobilized on Sepabeads shows 1.2-1.4fold enhanced activity at 20% of methanol, ethanol, 2-propanol, ethylene glycol, and acetone, and at 10% and 30% acetonitrile. Highest increase in activity is obtained in presence of 20% acetonitrile [Fernandez-Lucas 2012]; Ethanol enzyme immobilized on Sepabeads shows 1.2-1.4fold enhanced activity at 20% of methanol, ethanol, 2-propanol, ethylene glycol, and acetone, and at 10% and 30% acetonitrile. Highest increase in activity is obtained in presence of 20% acetonitrile [Fernandez-Lucas 2012]; Ethylene glycol enzyme immobilized on Sepabeads shows 1.2-1.4fold enhanced activity at 20% of methanol, ethanol, 2-propanol, ethylene glycol, and acetone, and at 10% and 30% acetonitrile. Highest increase in activity is obtained in presence of 20% acetonitrile [Fernandez-Lucas 2012]; Methanol enzyme immobilized on Sepabeads shows 1.2-1.4fold enhanced activity at 20% of methanol, ethanol, 2-propanol, ethylene glycol, and acetone, and at 10% and 30% acetonitrile. Highest increase in activity is obtained in presence of 20% acetonitrile [Fernandez-Lucas 2012]

Protein in Rattus norvegicus: gene Rc1 [Ghiorghi 2007]
Reaction and mechanism in Rattus norvegicus: 2-deoxy-D-ribosyl-base1 + base2 = 2-deoxy-D-ribosyl-base2 + base1 (Glu105, Asp-99 and Asn-172 are catalytic active site residues) [Ghiorghi 2007]
Substrates and products in Rattus norvegicus: dAMP + base <=> dNMP + adenine [Ghiorghi 2007]; dCMP + base <=> dNMP + cytidine [Ghiorghi 2007]; dGMP + base <=> dNMP + guanine (dGMP is the best substrate) [Ghiorghi 2007]; dIMP + base <=> dNMP + hypoxanthine [Ghiorghi 2007]; dTMP + base <=> dNMP + thymine [Ghiorghi 2007]; dUMP + base <=> dNMP + uracil [Ghiorghi 2007]; RCL cleaves the N-glycosidic bond of deoxynucleoside 5'-monophosphates to yield two reaction products, deoxyribose 5-phosphate and purine or pyrimidine base [Ghiorghi 2007]
Metals and ions in Rattus norvegicus: no effect by Ca2+, Mg2+, Na+, and K+ [Ghiorghi 2007]
Inhibitors (-) in Rattus norvegicus: 6-methylthio-GMP (competitive versus dGMP) [Ghiorghi 2007]; GMP (competitive versus dGMP) [Ghiorghi 2007]; Zn2+ [Ghiorghi 2007]
Ki in Rattus norvegicus: 0.01 mM for 6-methylthio-GMP (pH 7.5, 37°C, recombinant wild-type enzyme, versus dGMP) [Ghiorghi 2007]; 0.02 mM for GMP (pH 7.5, 37°C, recombinant wild-type enzyme, versus dGMP) [Ghiorghi 2007]
KM in Rattus norvegicus: kinetics and substrate specifiicty [Ghiorghi 2007]; 0.048 mM for dGMP (pH 7.5, 37°C, recombinant wild-type enzyme) [Ghiorghi 2007]; 0.25 mM for dAMP (pH 7.5, 37°C, recombinant wild-type enzyme) [Ghiorghi 2007]; 0.45 mM for dIMP (pH 7.5, 37°C, recombinant wild-type enzyme) [Ghiorghi 2007]; 4 mM for dCMP (pH 7.5, 37°C, recombinant wild-type enzyme) [Ghiorghi 2007]; 5 mM for dGMP (pH 7.5, 37°C, recombinant mutant E105A) [Ghiorghi 2007]; 15 mM for dUMP (pH 7.5, 37°C, recombinant wild-type enzyme) [Ghiorghi 2007]; 50 mM for dTMP (above, pH 7.5, 37°C, recombinant wild-type enzyme) [Ghiorghi 2007]
kcat in Rattus norvegicus: 0.0066 s-1 for dAMP (pH 7.5, 37°C, recombinant wild-type enzyme) [Ghiorghi 2007]; 0.0066 s-1 for dIMP (pH 7.5, 37°C, recombinant wild-type enzyme) [Ghiorghi 2007]; 0.0178 s-1 for dGMP (pH 7.5, 37°C, recombinant mutant E105A) [Ghiorghi 2007]; 0.0231 s-1 for dCMP (pH 7.5, 37°C, recombinant wild-type enzyme) [Ghiorghi 2007]; 0.0297 s-1 for dGMP (pH 7.5, 37°C, recombinant wild-type enzyme) [Ghiorghi 2007]; 0.158 s-1 for dUMP (pH 7.5, 37°C, recombinant wild-type enzyme) [Ghiorghi 2007]
Source tissue in Rattus norvegicus: fibroblast [Ghiorghi 2007]
Variants in Rattus norvegicus: E105A (site-directed mutagenesis, the mutant shows about 200fold reduced activity and a 170fold increased Km compared to the wild-type enzyme) [Ghiorghi 2007]
Subunits in Rattus norvegicus: dimer (2 * 17649, unmodified recombinant enzyme, mass spectrometry, 2 * 17649, unmodified recombinant enzyme, mass spectrometry, 2 * 20440, His-tagged recombinant enzyme, SDS-PAGE) [Ghiorghi 2007]; monomer (1 * 17649, unmodified recombinant enzyme, mass spectrometry, 1 * 19812, His-tagged recombinant enzyme, mass spectrometry, 1 * 20440, His-tagged recombinant enzyme, SDS-PAGE) [Ghiorghi 2007]; at 0.003 mM the His-RCL is mostly monomeric, at 0.03 mM, His-RCL is mostly dimeric, at 0.01 mM His-RCL is at equilibrium between monomeric and dimeric states, overview [Ghiorghi 2007]
Molecular weight in Rattus norvegicus: 17649 Da (1 * 17649, unmodified recombinant enzyme, mass spectrometry, 1 * 19812, His-tagged recombinant enzyme, mass spectrometry, 1 * 20440, His-tagged recombinant enzyme, SDS-PAGE) [Ghiorghi 2007]; 17649 Da (2 * 17649, unmodified recombinant enzyme, mass spectrometry, 2 * 17649, unmodified recombinant enzyme, mass spectrometry, 2 * 20440, His-tagged recombinant enzyme, SDS-PAGE) [Ghiorghi 2007]; 19812 Da (1 * 17649, unmodified recombinant enzyme, mass spectrometry, 1 * 19812, His-tagged recombinant enzyme, mass spectrometry, 1 * 20440, His-tagged recombinant enzyme, SDS-PAGE) [Ghiorghi 2007]; 20440 Da (monomeric enzyme, equilibrium sedimentation ultracentrifugation) [Ghiorghi 2007]; 40520 Da (monomeric enzyme, equilibrium sedimentation ultracentrifugation) [Ghiorghi 2007]
pH optimum in Rattus norvegicus: 6 [Ghiorghi 2007]
pH range in Rattus norvegicus: 5-8 (50% of maximal activity at pH 7.0 with substrate dCMP, 20% with dGMP, 10% of maximal activity at pH 8.0 with both substrates) [Ghiorghi 2007]
Temperature optimum in Rattus norvegicus: 37 °C (assay at) [Ghiorghi 2007]
Storage in Rattus norvegicus: -20°C, purified recombinant enzyme, 1 mg/ml, at least 1 year without loss of activity [Ghiorghi 2007]
Cloning in Rattus norvegicus: gene Rc1, expression of soluble unmodified enzyme and His-tagged enzymes in Escherichia coli strain Bli5 (BL21 (DE3) pDIA17) [Ghiorghi 2007]
Purification in Rattus norvegicus: recombinant unmodified enzyme from Escherichia coli strain Bli5 (BL21 (DE3) pDIA17) by anion exchange chromatography and gel filtration, recombinant His-tagged enzyme by nickel affinity chromatography, over 95% purity [Ghiorghi 2007]
Names used in Rattus norvegicus: deoxynucleoside 5-monophosphate N-glycosidase [Ghiorghi 2007]; RCL [Ghiorghi 2007]

References:
[Ghiorghi 2007] Ghiorghi, Y.K.; Zeller, K.I.; Dang, C.V.; Kaminski, P.A. The c-Myc target gene Rcl (C6orf108) encodes a novel enzyme, deoxynucleoside 5-monophosphate N-glycosidase (2007), J. Biol. Chem., 282, 8150-8156.
[Miyamoto 2007] Miyamoto, Y.; Masaki, T.; Chohnan, S. Characterization of N-deoxyribosyltransferase from Lactococcus lactis subsp. lactis (2007), Biochim. Biophys. Acta, 1774, 1323-1330.
[Kaminski 2008a] Kaminski, P.A.; Dacher, P.; Dugue, L.; Pochet, S. In vivo reshaping the catalytic site of nucleoside 2-deoxyribosyltransferase for dideoxy- and didehydronucleosides via a single amino acid substitution (2008), J. Biol. Chem., 283, 20053-20059.
[Kaminski 2008b] Kaminski, P.A.; Dugue, L.; Pochet, S. Expanding substrate specificity of nucleoside 2-deoxyribosyltransferase (2008), Nucleic Acids Symp. Ser., 52, 495-496.
[Fernandez-Lucas 2010] Fernandez-Lucas, J.; Acebal, C.; Sinisterra, J.V.; Arroyo, M.; de la Mata, I. Lactobacillus reuteri 2-deoxyribosyltransferase, a novel biocatalyst for tailoring of nucleosides (2010), Appl. Environ. Microbiol., 76, 1462-1470.
[Fernandez-Lucas 2011] Fernandez-Lucas, J.; Fresco-Taboada, A.; Acebal, C.; de la Mata, I.; Arroyo, M. Enzymatic synthesis of nucleoside analogues using immobilized 2-deoxyribosyltransferase from Lactobacillus reuteri (2011), Appl. Microbiol. Biotechnol., 91, 317-327.
[Fernandez-Lucas 2012] Fernandez-Lucas, J.; Fresco-Taboada, A.; de la Mata, I.; Arroyo, M. One-step enzymatic synthesis of nucleosides from low water-soluble purine bases in non-conventional media (2012), Biores. Technol., 115, 63-69.
[Lin 2011] Lin, Y.; Zhang, W.; Zhu, F.; Su, J.; Fang, D.; Yang, Y.; Zhang, G.; Xie, L.; Zhang, R.; Wang, H. Subcellular localization of N-deoxyribosyltransferase in Lactobacillus fermentum: cell surface association of an intracellular nucleotide metabolic enzyme (2011), FEMS Microbiol. Lett., 323, 132-141.
[Fresco-Taboada 2013] Fresco-Taboada, A.; de la Mata, I.; Arroyo, M.; Fernandez-Lucas, J. New insights on nucleoside 2'-deoxyribosyltransferases: a versatile biocatalyst for one-pot one-step synthesis of nucleoside analogs (2013), Appl. Microbiol. Biotechnol., 97, 3773-3785.
[Fernandez-Lucas 2013] Fernandez-Lucas, J.; Harris, R.; Mata-Casar, I.; Heras, A.; de la Mata, I.; Arroyo, M. Magnetic chitosan beads for covalent immobilization of nucleoside 2'-deoxyribosyltransferase: application in nucleoside analogues synthesis (2013), J. Ind. Microbiol. Biotechnol., 40, 955-966.
[Ye 2014] Ye, W.; Paul, D.; Gao, L.; Seckute, J.; Sangaiah, R.; Jayaraj, K.; Zhang, Z.; Kaminski, P.A.; Ealick, S.E.; Gold, A.; Ball, L.M. Ethenoguanines undergo glycosylation by nucleoside 2'-deoxyribosyltransferases at non-natural sites (2014), PLoS ONE, 9, e115082.
[Rinaldi 2020] Rinaldi, F.; Fernandez-Lucas, J.; de la Fuente, D.; Zheng, C.; Bavaro, T.; Peters, B.; Massolini, G.; Annunziata, F.; Conti, P.; de la Mata, I.; Terreni, M.; Calleri, E. Immobilized enzyme reactors based on nucleoside phosphorylases and 2'-deoxyribosyltransferase for the in-flow synthesis of pharmaceutically relevant nucleoside analogues (2020), Biores. Technol., 307, 123258 .